# Adcyap1
Organism: Rattus norvegicus
Protein name: Pituitary adenylate cyclase-activating polypeptide

Receptors in cell-cell communication lists:
- Adcyap1r1 (Pituitary adenylate cyclase-activating polypeptide type I receptor): listed by ConnectomeDB2025; inferred from the human pair; PMID 10100920, 10583729, 11931347, 12429744, 16930633, 8146174, 8253796, 8703026
- Sctr (Secretin receptor): listed by ConnectomeDB2025; inferred from the human pair; PMID 1335692
- Vipr1 (Vasoactive intestinal polypeptide receptor 1): listed by ConnectomeDB2025; PMID 11897681, 16930633, 8791009, 9928018
- Vipr2 (Vasoactive intestinal polypeptide receptor 2): listed by ConnectomeDB2025; inferred from the human pair; PMID 16930633, 9928018